Relations of Homo sapiens POTEF in Comparative Toxicogenomics Database, through Pathway Commons
This database curates links between chemicals and genes. Its gene-to-gene pairs are inferred by rule, often only because both genes are linked to the same chemical, so the cited papers may not show a direct effect.

POTEF has its expression controlled by INS [PMID 28628672].
POTEF is affected by 3-isobutyl-1-methyl-7H-xanthine [PMID 28628672]; 4,4'-sulfonyldiphenol [PMID 31601247]; Arsenic [PMID 25304211]; FR900359 [PMID 37730182]; Licochalcone B [PMID 33647349]; acrylamide [PMID 32763439]; benzo[a]pyrene [PMID 27901495]; bisphenol F [PMID 28628672]; butan-1-ol [PMID 29432896]; dexamethasone [PMID 28628672]; dopamine [PMID 24675778]; doxorubicin [PMID 29803840]; indometacin [PMID 28628672]; methotrexate [PMID 24736981]; valproic acid [PMID 29154799].